EC 3.4.21.B52: thermostable serine endopeptidase (Sulfolobus) (BRENDA)
Reaction: The best substrate is benzyloxycarbonyl-Tyr-4-nitroanilide. Cleaves Phe-Ser-Lys-Phe-Ile-/-Ser-Phe-Asp. No activity benzyloxycarbonyl-Ile-4-nitroanilide, aminoacyl-4-nitroanilides or benzyloxycarbonyl-amino acids, oxidized insulin chain A and B, bovine pancreas ribonuclease A, bovine serum albumin or ovalbumin.
Class: Hydrolases > Acting on peptide bonds (peptidases) > Serine endopeptidases
Synonyms: proteinase I

Protein:
- Saccharolobus solfataricus, Saccharolobus solfataricus MT-4 / DSM 5833 [Fusi 1991, Burlini 1992]

Substrates and products:
- narrow substrate specificity. No activity with: aminoacyl-4-nitroanilides or benzyloxycarbonyl-amino acids, oxidized insulin chain A and B, bovine pancreas ribonuclease A, bovine serum albumin, ovalbumin. No activity with benzyloxycarbonyl-Ile-4-nitroanilide; Saccharolobus solfataricus [Burlini 1992]
- benzyloxycarbonyl-Ala-Ala-Leu-4-nitroanilide + H2O -> benzyloxycarbonyl-Ala-Ala-Leu + 4-nitroaniline (1% of the activity with benzyloxycarbonyl-Tyr-4-nitroanilide); Saccharolobus solfataricus [Burlini 1992]
- benzyloxycarbonyl-Leu-4-nitroanilide + H2O -> benzyloxycarbonyl-Leu + 4-nitroaniline (36% of the activity with benzyloxycarbonyl-Tyr-4-nitroanilide); Saccharolobus solfataricus [Burlini 1992]
- benzyloxycarbonyl-Tyr-4-nitroanilide + H2O -> benzyloxycarbonyl-Tyr + 4-nitroaniline; Saccharolobus solfataricus [Burlini 1992]
- Phe-Ser-Lys-Phe-Ile-Ser-Phe-Asp + H2O -> Phe-Ser-Lys-Phe-Ile + Ser-Phe-Asp (no cleavage between Phe4 and Ile5); Saccharolobus solfataricus [Burlini 1992]
- Suc-Ala-Ala-Phe-4-nitroanilide + H2O -> Suc-Ala-Ala-Phe + 4-nitroaniline (3% of the activity with benzyloxycarbonyl-Tyr-4-nitroanilide); Saccharolobus solfataricus [Burlini 1992]
- Suc-Ala-Ala-Pro-Phe-4-nitroanilide + H2O -> Suc-Ala-Ala-Pro-Phe + 4-nitroaniline (2% of the activity with benzyloxycarbonyl-Tyr-4-nitroanilide); Saccharolobus solfataricus [Burlini 1992]
- Suc-Gly-Gly-Phe-4-nitroanilide + H2O -> Suc-Gly-Gly-Phe + 4-nitroaniline (6.5% of the activity with benzyloxycarbonyl-Tyr-4-nitroanilide); Saccharolobus solfataricus [Burlini 1992]
- Suc-Phe-4-nitroanilide + H2O -> Suc-Phe + 4-nitroaniline; Saccharolobus solfataricus, Saccharolobus solfataricus MT-4 / DSM 5833 [Fusi 1991]
- Suc-Phe-4-nitroanilide + H2O -> Suc-Phe + 4-nitroaniline (18.5% of the activity with benzyloxycarbonyl-Tyr-p-nitroanilide); Saccharolobus solfataricus [Burlini 1992]

Metals and ions:
- Co2+ (activation effect up to 2 mM); Saccharolobus solfataricus [Burlini 1992]
- Mg2+ (no effect by Mg2+, Ca2+ and Zn2+ over the concentration range 0.2-20 mM); Saccharolobus solfataricus [Burlini 1992]
- Mn2+ (significantly stimulates, mixed type non-essential activator); Saccharolobus solfataricus [Burlini 1992]

Inhibitors (-):
- chymostatin (0.25 mg/ml, complete inhibition); Saccharolobus solfataricus [Fusi 1991]
- chymostatin (0.3 mg/ml, 94% inhibition); Saccharolobus solfataricus [Burlini 1992]
- iodoacetate (1 mM, 10% inhibition); Saccharolobus solfataricus [Burlini 1992]
- N-alpha-p-tosyl-L-lysine chloromethyl ketone (0.3 mM, 6% inhibition); Saccharolobus solfataricus [Burlini 1992]
- N-alpha-p-tosyl-L-phenylalanine chloromethyl ketone (0.5 mM, complete inhibition); Saccharolobus solfataricus [Fusi 1991]
- p-chloromercuribenzenesulfonate (10 mM, 13% inhibition); Saccharolobus solfataricus [Fusi 1991]
- p-chloromercuribenzoate (0.6 mM, 6% inhibition); Saccharolobus solfataricus [Burlini 1992]
- phenylmethanesulfonyl fluoride (1 mM, 93% inhibition); Saccharolobus solfataricus [Fusi 1991]
- phenylmethanesulfonyl fluoride (5 mM, 98% inhibition); Saccharolobus solfataricus [Burlini 1992]

KM:
- 0.11 mM for benzyloxycarbonyl-Tyr-4-nitroanilide (pH 7.0, 80°C); Saccharolobus solfataricus [Burlini 1992]
- 0.34 mM for benzyloxycarbonyl-Leu-4-nitroanilide (pH 7.0, 80°C); Saccharolobus solfataricus [Burlini 1992]
- 0.72 mM for Suc-Gly-Gly-Phe-4-nitroanilide (pH 7.0, 80°C); Saccharolobus solfataricus [Burlini 1992]
- 0.85 mM for Suc-Ala-Ala-Pro-Phe 4-nitroanilide (pH 7.0, 80°C); Saccharolobus solfataricus [Burlini 1992]
- 1.16 mM for Suc-Ala-Ala-Phe-4-nitroanilide (pH 7.0, 80°C); Saccharolobus solfataricus [Burlini 1992]
- 1.34 mM for Suc-Phe-4-nitroanilide (pH 7.0, 80°C); Saccharolobus solfataricus [Burlini 1992]

kcat:
- 1 s-1 for Suc-Ala-Ala-Pro-Phe 4-nitroanilide (pH 7.0, 80°C); Saccharolobus solfataricus [Burlini 1992]
- 12.1 s-1 for benzyloxycarbonyl-Leu-4-nitroanilide (pH 7.0, 80°C); Saccharolobus solfataricus [Burlini 1992]
- 15.6 s-1 for Suc-Phe-4-nitroanilide (pH 7.0, 80°C); Saccharolobus solfataricus [Burlini 1992]
- 2.2 s-1 for Suc-Ala-Ala-Phe-4-nitroanilide (pH 7.0, 80°C); Saccharolobus solfataricus [Burlini 1992]
- 23 s-1 for benzyloxycarbonyl-Tyr-4-nitroanilide (pH 7.0, 80°C); Saccharolobus solfataricus [Burlini 1992]
- 3.3 s-1 for Suc-Gly-Gly-Phe-4-nitroanilide (pH 7.0, 80°C); Saccharolobus solfataricus [Burlini 1992]

kcat/KM:
- 1.2 mM-1 s-1 for Suc-Ala-Ala-Pro-Phe 4-nitroanilide (pH 7.0, 80°C); Saccharolobus solfataricus [Burlini 1992]
- 1.9 mM-1 s-1 for Suc-Ala-Ala-Phe-4-nitroanilide (pH 7.0, 80°C); Saccharolobus solfataricus [Burlini 1992]
- 10.7 mM-1 s-1 for Suc-Phe-4-nitroanilide (pH 7.0, 80°C); Saccharolobus solfataricus [Burlini 1992]
- 210 mM-1 s-1 for benzyloxycarbonyl-Tyr-4-nitroanilide (pH 7.0, 80°C); Saccharolobus solfataricus [Burlini 1992]
- 35 mM-1 s-1 for benzyloxycarbonyl-Leu-4-nitroanilide (pH 7.0, 80°C); Saccharolobus solfataricus [Burlini 1992]
- 4.6 mM-1 s-1 for Suc-Gly-Gly-Phe-4-nitroanilide (pH 7.0, 80°C); Saccharolobus solfataricus [Burlini 1992]

Specific activity:
- 28.9 µmol/min/mg (pH 7.0, 80°C); Saccharolobus solfataricus [Burlini 1992]

Localisation:
- intracellular; Saccharolobus solfataricus [Fusi 1991, Burlini 1992]

Subunits:
- dimer (2 * 54000, SDS-PAGE); Saccharolobus solfataricus [Burlini 1992]

Molecular weight:
- 115000 Da (gel filtration); Saccharolobus solfataricus [Fusi 1991]
- 118000 Da (gel filtration); Saccharolobus solfataricus [Burlini 1992]
- 54000 Da (2 * 54000, SDS-PAGE); Saccharolobus solfataricus [Burlini 1992]

pH optimum:
- 6.5-8; Saccharolobus solfataricus [Burlini 1992]
- 7 (assay at); Saccharolobus solfataricus [Fusi 1991]
- 7.5 (in absence of divalent cations); Saccharolobus solfataricus [Burlini 1992]

Temperature optimum:
- 70 °C (assay at); Saccharolobus solfataricus [Fusi 1991]

pI:
- 5.6 (isoelectric focusing); Saccharolobus solfataricus [Burlini 1992]

Thermal stability:
- 101 °C (first-order thermal inactivation, half-life: 7 min); Saccharolobus solfataricus [Burlini 1992]
- 50 °C (enzyme can withstand 6 M urea); Saccharolobus solfataricus [Burlini 1992]
- 90 °C (15 min, stable); Saccharolobus solfataricus [Fusi 1991]
- 90 °C (completly stable up to); Saccharolobus solfataricus [Burlini 1992]
- 92 °C (first-order thermal inactivation, half-life: 342 min); Saccharolobus solfataricus [Burlini 1992]

Stability:
- the enzyme is stable for 60 min in buffer containing 1 M NaCl at 50°C, it loses 96% of its activity after 60 min in 1 mM NaCl at 95°C; Saccharolobus solfataricus [Burlini 1992]
- the enzyme loses 54% of its activity after 60 min in buffer containing 2 mM dithiothreitol at 95°C; Saccharolobus solfataricus [Burlini 1992]

Organic solvents:
- acetonitrile (50% acetonitrile, 91% inhibition after 30 min at 50°C); Saccharolobus solfataricus [Burlini 1992]
- Ethanol (enzyme can withstand 50% ethanol at 50°C, 98% loss of activity after 30 min at 95°C. 45% loss of activity after 30 min, in 99% ethanol); Saccharolobus solfataricus [Burlini 1992]
- Glycerol (20% glycerol, 35% inhibition after 30 min at 95°C); Saccharolobus solfataricus [Burlini 1992]
- Methanol (50% methanol, 66% loss of activity after 30 min at 50°C, 98% loss of activity after 30 min, at 95°C); Saccharolobus solfataricus [Burlini 1992]
- tetrahydrofuran (50% tetrahydrofuran, 77% inhibition after 30 min at 50°C, 96% inhibition after 30 min at 95°C); Saccharolobus solfataricus [Burlini 1992]
- urea (enzyme can withstand 6 M urea at 50°C, 97% loss of activity after 30 min at 95°C); Saccharolobus solfataricus [Burlini 1992]

Names used:
- proteinase I; Saccharolobus solfataricus [Fusi 1991]

References:
[Fusi 1991] Fusi, P.; Villa, M.; Burlini, N.; Tortora, P.; Guerritore, A. Intracellular proteases from the extremely thermophilic archaebacterium Sulfolobus solfataricus (1991), Experientia, 47, 1057-1060.
[Burlini 1992] Burlini, N.; Magnani, P.; Villa, A.; Macchi, F.; Tortora, P.; Guerritore, A. A heat-stable serine proteinase from the extreme thermophilic archaebacterium Sulfolobus solfataricus (1992), Biochim. Biophys. Acta, 1122, 283-292.